TreR - Streptococcaceae
Streptococcaceae, RegPrecise 3

Biological process: Trehalose utilization
Effector: Trehalose-6-phosphate
Regulator family: GntR/Others
Regulator type: Transcription factor
Regulation mode: repressor
Genomes: Streptococcus pyogenes M1 GAS (3 genes); Streptococcus pneumoniae TIGR4 (3 genes); Streptococcus mutans UA159 (3 genes); Streptococcus uberis 0140J (3 genes); Streptococcus sanguinis SK36 (3 genes); Streptococcus gordonii str. Challis substr. CH1 (3 genes); Streptococcus dysgalactiae subsp. equisimilis GGS_124 (3 genes); Streptococcus gallolyticus UCN34 (3 genes)
Most common sites: CAAATTTGTCTACAAGTTGT, ACAACTTGTAGACAAATTTG, CAAACTTGTCTGCAACTTGT, ACAAGTTGCAGACAAGTTTG, CAAATTTGTTGGCAAGTTGT, ACAACTTGCCAACAAATTTG

Regulated gene orthologs, most conserved first:
- treR (Trehalose utilization transcriptional regulator TreR, GntR family): 8 of 8 genomes (SPy2099, SP_1885, SMU.2040, SUB1764, SSA_1753, SGO_1654, SDEG_2070, GALLO_2176)
- treP (Trehalose-specific PTS system, EIIABC component (EC 2.7.1.69)): 8 of 8 genomes (SPy2097, SP_1884, SMU.2038, SUB1763, SSA_1752, SGO_1653, SDEG_2069, GALLO_2175)
- treA (Trehalose-6-phosphate hydrolase (EC 3.2.1.93)): 8 of 8 genomes (SPy2096, SP_1883, SMU.2037, SUB1762, SSA_1751, SGO_1652, SDEG_2068, GALLO_2174)
